Multimodal Benefits of Exercise in Patients With Multiple Sclerosis and COVID-19
Multimodal Benefits of Exercise in Patients With Multiple Sclerosis and COVID-19. Omid Razi, et al. Front Physiol. 2022;13:783251. PMC9048028, F4

Schematic depiction of the effects of regular exercise on inflammatory conditions in multiple sclerosis and COVID-19 diseases. The generally common and different pathways through which MS and COVID-19 cause an inflammatory condition are shown on the left while isolated effects of regular exercise that regulate/modulate inflammation are shown on the right. Plus (+) signs represent the incremental effects of exercise, while minus (−) signs represent decreased effects of exercise. The cumulative effects of regular exercise are shown by the thick green arrows and green circles. Treg cells, T regulatory cells; PBMCs, peripheral blood mononuclear cell; CAIP, cholinergic anti-inflammatory pathway; SNS, sympathetic nervous system; ACh, acetyl choline; TLRs, toll-like receptors.
